Organism: Homo sapiens

Steps in order:

(1) D-beta hydroxybutyrate+NAD+ <=> acetoacetate+NADH+H+
D-beta-hydroxybutyrate dehydrogenase tetramer (BDH1) in the mitochondrial matrix catalyzes the reversible reaction of D-beta hydroxybutyrate and NAD+ to form acetoacetate and NADH + H+ (Marks et al. 1992).
Inputs: NAD + bHBA
Outputs: NADH + ACA + H+
Takes place in: mitochondrial matrix
Catalyst: BDH1 tetramer, 3-hydroxybutyrate dehydrogenase activity (EC 1.1.1.30)
Where:
  bHBA = (R)-3-hydroxybutyric acid
  ACA = acetoacetic acid
  BDH1 tetramer = complex of 4 BDH1
Evidence (PubMed): 1639787
Followed by: step 2

(2) acetoacetate + succinyl-CoA <=> acetoacetyl-CoA + succinate
Mitochondrial succinyl-CoA:3-ketoacid coenzyme A transferases 1 and 2 (OXCT1 and OXCT2) are key enzymes for the metabolism of ketone bodies, catalysing the first rate-limiting step of ketone body utilisation in peripheral tissues. In dimeric form, they mediate the transfer of a CoA moiety from succinyl-CoA (SUCC-CoA) to acetoacetate (ACA) to form acetoacetyl-CoA (ACA-CoA) and succinate (SUCCA) (Kassovska-Bratinova et al. 1996, Tanaka et al. 2002). ACA-CoA can be converted to acetyl-CoA which can be utilised by the tricarboxylic acid cycle for energy production.
Inputs: SUCC-CoA + ACA
Outputs: ACA-CoA + SUCCA
Takes place in: mitochondrial matrix
Catalyst: OXCT dimers, succinyl-CoA:3-oxo-acid CoA-transferase activity (EC 2.8.3.5)
Where:
  SUCC-CoA = succinyl-CoA(5-)
  ACA-CoA = acetoacetyl-CoA(4-)
  SUCCA = succinate(2-)
  OXCT dimers = any of OXCT1 dimer, OXCT2 dimer
  OXCT1 dimer = complex of 2 OXCT1
  OXCT2 dimer = complex of 2 OXCT2
Evidence (PubMed): 11756565, 8751852
Followed by: step 3

(3) acetoacetyl-CoA + CoA <=> 2 acetyl-CoA
Acetyl-CoA acetyltransferase tetramer (ACAT1) in the mitochondrial matrix catalyzes the reversible reaction of acetoacetyl-CoA and CoA to form two molecules of acetyl-CoA (Middleton et al. 1986).
Inputs: ACA-CoA + CoA
Outputs: 2 Ac-CoA
Takes place in: mitochondrial matrix
Catalyst: ACAT1 tetramer, acetyl-CoA C-acetyltransferase activity (EC 2.3.1.9)
Where:
  CoA = coenzyme A(4-)
  Ac-CoA = acetyl-CoA(4-)
  ACAT1 tetramer = complex of 4 ACAT1(35-427)
Evidence (PubMed): 3709573

Members (4): ACAT1, BDH1, OXCT1, OXCT2

Pathway: Ketone body catabolism
Reactome R-HSA-77108; GO: ketone body catabolic process (GO:0046952)

Parent pathway: Ketone body metabolism

The levels of acetone in ketone bodies are much lower than those of acetoacetic acid and beta-hydroxybutyric acid. Acetone cannot be converted back to acetyl-CoA, and is excreted in urine, or breathed out through the lungs. Extrahepatic tissues utilize ketone bodies by converting the beta-hydroxybutyrate successively to acetoacetate, acetoacetatyl-CoA, finally to acetyl-CoA (Sass 2011).
Evidence (PubMed): 21479626